Reaction: Succinyl-CoA + (R)-2-Benzylsuccinate <-> Succinate + (R)-2-Benzylsuccinyl-CoA (SABIO-RK)

Thauera aromatica: succinyl-CoA:(R)-benzylsuccinate CoA-transferase (EC 2.8.3.15), bbsF (Q9KJE9), bbsE (Q9KJF0), bbsF (Q9KJE9). Source: Succinyl-CoA:(R)-benzylsuccinate CoA-transferase: an enzyme of the anaerobic toluene catabolic pathway in denitrifying bacteria (PMID 11418570).
  (R)-2-Benzylsuccinate + Succinyl-CoA => (R)-2-Benzylsuccinyl-CoA + Succinate
  Succinate + (R)-2-Benzylsuccinyl-CoA => (R)-2-Benzylsuccinate + Succinyl-CoA; rate law Ternary Complex Mechanism; pH 7.5, 30 °C; concentration((R)-2-Benzylsuccinyl-CoA) 5e-06 to 0.00012 M, Km(Succinate) 0.00016 ± 3e-05 M, concentration(Succinate) 3e-05 to 0.0005 M, Km((R)-2-Benzylsuccinyl-CoA) 4e-05 ± 8e-06 M